Organism: Clostridium butyricum 5521
Source: RegPrecise 3
Regulator type: Transcription factor
Regulation mode: repressor
Size: 5 genes in 2 operons
Method: comparative genomics reconstruction; positions are relative to the first gene's start codon

Regulated operons:
- nrdA-CBY_2910-nrdB. Sites: ATACGATATGTTGTAT at -70 (score 5.2); ACACAAGATATAGTGG at -28 (score 5.1). Genes: nrdA (CBY_2909): Ribonucleotide reductase of class Ia (aerobic), alpha subunit (EC 1.17.4.1); CBY_2910: hypothetical protein; nrdB (CBY_2911): Ribonucleotide reductase of class Ia (aerobic), beta subunit (EC 1.17.4.1).
- nrdD-nrdG. Sites: ATACAATATATTGTGC at -32 (score 5.5); ATGCTATATGTTGTGA at 0 (score 4.8). Genes: nrdD (CBY_2237): Ribonucleotide reductase of class III (anaerobic), large subunit (EC 1.17.4.2); nrdG (CBY_2234): Ribonucleotide reductase of class III (anaerobic), activating protein (EC 1.97.1.4).

Regulon: NrdR regulon
Biological process: Deoxyribonucleotide biosynthesis
Effector: Deoxyribonucleotides
Regulator family: NrdR
Regulator locus tag: CBY_2597
Regulog: NrdR - Clostridia-1
